microRNA: mmu-miR-328-3p
Species: Mus musculus
Database: miRTarBase
Content: experimentally tested microRNA to target interactions; genes are those of the organism named

Repressed targets with strong evidence (1):
- Bace1 (beta-site APP cleaving enzyme 1): Luciferase reporter assay, Northern blot, EMSA (site GUGGUACCCUGGCAGAGAAAGGGCCAA, GUGGUACCCUGGCAGAGAAATCTCAAA); PMID 18986979

Tested and not found to be a functional target (1):
- Bace2 (beta-site APP-cleaving enzyme 2): Luciferase reporter assay; PMID 18986979

Weak evidence from HITS-CLIP, PMID 21258322 (13):
- Aim2 (absent in melanoma 2)
- Dcc (DCC netrin 1 receptor)
- Dhx8 (DEAH-box helicase 8)
- Gm7609 (predicted pseudogene 7609)
- Grk4 (G protein-coupled receptor kinase 4)
- H2-Q4 (histocompatibility 2, Q region locus 4)
- Maoa (monoamine oxidase A)
- Ms4a6c (membrane-spanning 4-domains, subfamily A, member 6C)
- Nkain3 (Na+/K+ transporting ATPase interacting 3)
- Rad51d (RAD51 paralog D)
- Rint1 (RAD50 interactor 1)
- Tbc1d8b (TBC1 domain family, member 8B)
- Zfp970 (zinc finger protein 970)

Weak evidence from HITS-CLIP, PMID 23142080 (1):
- Lig4 (ligase IV, DNA, ATP-dependent)

Weak evidence from HITS-CLIP, PMID 25083871 (1):
- Map4 (microtubule-associated protein 4)
